Reaction: NADH + 2 H(+) + imidazole-4-acetate = imidazole-4-acetaldehyde + NAD(+) + H2O
Mass and charge balanced.
Compounds:
- NADH (MNXM10; chebi:57945), C21H27N7O14P2, charge -2, SMILES NC(=O)C1=CN([C@@H]2O[C@H](COP(=O)([O-])OP(=O)([O-])OC[C@H]3O[C@@H](N4C=NC5=C4N=CN=C5N)[C@H](O)[C@@H]3O)[C@@H](O)[C@H]2O)C=CC1
- H(+) (MNXM1; mnx:PROTON), H, charge 1, SMILES [H+]
- imidazole-4-acetate (MNXM728089; chebi:57969), C5H5N2O2, charge -1, SMILES O=C([O-])CC1=CNC=N1
- imidazole-4-acetaldehyde (MNXM1745; chebi:27398), C5H6N2O, charge 0, SMILES O=CCC1=CNC=N1
- NAD(+) (MNXM8; chebi:57540), C21H26N7O14P2, charge -1, SMILES NC(=O)C1=CC=C[N+]([C@@H]2O[C@H](COP(=O)([O-])OP(=O)([O-])OC[C@H]3O[C@@H](N4C=NC5=C4N=CN=C5N)[C@H](O)[C@@H]3O)[C@@H](O)[C@H]2O)=C1
- H2O (WATER; mnx:WATER), H2O, charge 0, SMILES [H]O[H]

The same reaction in each source database:
- BiGG: 2 H+ + Nicotinamide adenine dinucleotide - reduced + Imidazole-4-acetate = H2O H2O + Nicotinamide adenine dinucleotide + Imidazole-4-acetaldehyde
- KEGG: Imidazole-4-acetaldehyde + NAD+ + H2O <=> Imidazole-4-acetate + NADH + H+
- MetaCyc: imidazole acetaldehyde + H2O + NAD+ => 4-imidazoleacetate + NADH + 2 H+
- Rhea: imidazole-4-acetaldehyde + NAD(+) + H2O = imidazole-4-acetate + NADH + 2 H(+)
- SABIO-RK: NAD+ + H2O + Imidazole-4-acetaldehyde = NADH + H+ + Imidazole-4-acetate
- ModelSEED: H2O + NAD + Imidazole acetaldehyde = NADH + 2 H+ + 4-Imidazoleacetate
- VMH: Water + Nicotinamide adenine dinucleotide + imidazole-4-acetaldehyde => 2 h + Nicotinamide adenine dinucleotide - reduced + imidazol-4-ylacetate

Names: Imidazole acetaldeyde dehydrogenase; Imidazole acetaldeyde dehydrogenase (mito); imidazole acetaldehyde:NAD+ oxidoreductase; imidazole acetaldehyde reductase; Imidazole acetaldehyde:NAD+ oxidoreductase; R04065; rxn794_p; rxn794_m; aldehyde dehydrogenase (NAD(+))
EC numbers: 1.2.1.3 (aldehyde dehydrogenase (NAD(+)))
Source identifiers: BiGG IMACTD, BiGG IMACTD_m, KEGG R04065, MetaCyc RXN-10089, Rhea 31059, SABIO-RK 3798, ModelSEED rxn02853, ModelSEED rxn32515, ModelSEED rxn32516, VMH IMACTD, VMH IMACTD_m
MetaNetX MNXR152949
